Ccn3 (MGI:MGI:109185)
GO-CAM causal activity model. Organism: Mus musculus.

Annotated activities:
- Ccn3 acts causally upstream of or within regulation of gene expression [sequence orthology: PMID 18597638]